Tat-containing early elongation complex with hyper (Tat-containing early elongation complex with hyperphosphorylated Pol II CTD [nucleoplasm])
Signalling relations curated in SPIKE. Organism: Homo sapiens.
Generated from Reactome Tat_containing_early_elongation_complex_with_hyperphosphorylated_Pol_II_CTD__nucleoplasm_1. Matched to Reactome Tat-containing early elongation complex with hyperphosphorylated Pol II CTD and phospho-NELF [nucleoplasm]. Matched to Reactome Tat-containing early elongation complex with hyperphosphorylated Pol II CTD ( phospho-NELF phospho DSIF) [nucleoplasm]

Complex with members: NELF complex, DSIF complex
Upstream: Tat-containing early elongation complex with hyper activates (+) Tat-containing early elongation complex with hyper by phosphorylation. Phosphorylation of the RD subunit of NEFL by P-TEFb(Cyclin T1:Cdk9) results in the dissociation of NEFL from TAR as well as  the conversion of NEFL to an elongation factor (Fujinaga et al., 2004)Generated from reactome catalysis kinase_activity_of_Tat_containing_early_elongation_complex_with_hyperphosphorylated_Pol_II_CTD__nucleoplasm_ and reaction Phosphorylation of  NEFL by the P-TEFb(Cyclin T1:Cdk9) complex [Fujinaga, K 2004, PMID 14701750]
Downstream: Tat-containing early elongation complex with hyper activates (+) Tat-containing early elongation complex with hyper by phosphorylation. Phosphorylation of the RD subunit of NEFL by P-TEFb(Cyclin T1:Cdk9) results in the dissociation of NEFL from TAR as well as  the conversion of NEFL to an elongation factor (Fujinaga et al., 2004)Generated from reactome catalysis kinase_activity_of_Tat_containing_early_elongation_complex_with_hyperphosphorylated_Pol_II_CTD__nucleoplasm_ and reaction Phosphorylation of  NEFL by the P-TEFb(Cyclin T1:Cdk9) complex [Fujinaga, K 2004, PMID 14701750]